Candidate Homo sapiens genes, from OCR of the figure and alias matching: PML, HIF1A, MTOR

Caption: Stem cell metabolism. Stem cells in various tissues rely on glycolysis, and HIF-1α promotes glycolysis, which prevents pyruvate oxidation by suppressing the PDH complex. The PI3K-AKT pathway promotes ROS production by repressing FOXO. LKB1/AMPK regulates stem cell function. Fatty acid synthase, the main biosynthetic enzyme, performs the condensation of Ac-CoA and malonyl-CoA to produce the saturated fatty acid palmitate and other long-chain fatty acids. The PML-PPAR pathway promotes fatty acid oxidation through positively regulating the activity of CPT-1, which is the rate-limiting enzyme for fatty acid oxidation. The PML-PPAR pathway for fatty acid oxidation is required for hematopoietic stem cell self-renewal by controlling the fate decision. Abbreviations: Ac-CoA, acetyl-coenzyme A; Acyl-CoA, acyl-coenzyme A; AMPK, AMP-activated protein kinase; CPT, carnitine-O-palmitoyltransferase; FOXO, forkhead box O; HIF-1α, hypoxia-inducible factor 1α; LKB1, liver kinase B1; PDH, pyruvate dehydrogenase; PML, promyelocytic leukemia; PPAR-δ, peroxisome proliferator–activated receptor δ; ROS, reactive oxygen species.
Paper: Metabolism and the Control of Cell Fate Decisions and Stem Cell Renewal. Kyoko Ito, et al. Annu Rev Cell Dev Biol. ;32:399-409. PMC5055439, F1
Pathway figure: Stem cell metabolism
